Regulating the Regulator: Post-Translational Modification of Ras
Regulating the Regulator: Post-Translational Modification of Ras. Ian M. Ahearn, et al. Nat Rev Mol Cell Biol. ;13(1):10.1038/nrm3255. PMC3879958, F1

(A) The GDP/GTP cycle of Ras is shown. Inactive, GDP-bound Ras is activated by a GEF that induces the release of GDP and thereby permits GTP to bind. GTP binding induces a marked conformational change in Ras that allows it to bind effectors via their Ras binding domains (RBD). The “on” state of Ras is limited by its slow intrinsic GTPase activity, which is accelerated up to 105 fold by the binding of a GAP, and allows Ras to return to its inactive, GDP-bound state. (B) The Ras/Raf-1/Erk pathway. This pathway is engaged by receptor tyrosine kinases (RTKs), which are activated upon growth factor binding. The adaptor protein GRB2 binds to activated (that is, phosphorylated) RTKs. GRB2 also binds the GEF son of sevenless (SOS) and brings it to the membrane where it can activate Ras. Ras initiates downstream signaling by bringing RAF1 to the membrane and activating its kinase activity. This is the best characterized Ras regulated pathway and it is frequently dysregulated in cancer. (C) Multiplex regulation of, and signaling from, Ras. The various families of GEFs, GAPs and effectors that have been reported to regulate Ras or transmit signals from Ras-GTP, are shown.

Automatic matches of the figure's words to Homo sapiens gene names (unchecked): RAF1, NF1, RIN1, TIAM1, RALGDS
